β-alanine biosynthesis

Organism: Saccharomyces cerevisiae S288C
Source: YeastCyc 27.5

Reactions in order:
1. spermine + oxygen + H2O => spermidine + 3-aminopropanal + hydrogen peroxide (EC 1.5.3.17, 1.5.3.16; RXN-9015)
   enzyme: spermine oxidase, encoded by FMS1 (YMR020W); cofactors: FAD; Km spermine 10 µM; evidence: experimental, PMID 12670477
2. 3-aminopropanal + NAD(P)+ + H2O => β-alanine + NAD(P)H + 2 H+ (EC 1.2.1.8; RXN-6382)
   enzyme: 3-aminopropanal:NAD(P)+ oxidoreductase, encoded by ALD3 (YMR169C), ALD2 (YMR170C); evidence: experimental

Genes (3): FMS1, ALD3, ALD2

Identifier: PWY-5760
Pathway class: β Alanine Biosynthesis
Linked pathways: β-alanine -> phosphopantothenate biosynthesis I; spermine -> spermine and methylthioadenosine biosynthesis
Evidence: experimental
References: PMID 11154694
